ELOC (transcription elongation factor B (SIII), polypeptide 1 (15kDa, elongin C))
Signalling relations curated in SPIKE. Organism: Homo sapiens.

Member of: CUL5-elongin-A-B-C-RBX1 (complex); CUL2-elongin-B:C-RBX1 (complex); Elongin B:C complex (complex); VHL-ELONGIN-B-C (complex); COMMD1 ubiquitin ligase (complex)
Interacts with: MED8 (Y2H) [PMID 17145710]; ASB8 (IP) [PMID 16189514]; ELOB (IP) [PMID 16189514]; TRAF6 (Y2H) [PMID 17145710]; EIF1B (Y2H) [PMID 17145710, 17353931]; SOCS5 (Y2H) [PMID 16643902]; TSC22D1 (Y2H) [PMID 17145710]; SNRPN (Y2H) [PMID 17145710]; SOCS4 (Y2H) [PMID 16643902]; EXT2 (Y2H) [PMID 17145710, 17353931]; COMMD1 [PMID 17183367]; SNURF (IP) [PMID 17353931]; PPRC1 (Y2H) [PMID 17145710]; ZYG11B (Y2H) [PMID 17304241]; SOCS2 (Y2H) [PMID 16643902]; USP33 (IP) [PMID 16189514]; LRRC41 (IP) [PMID 16189514]; VHL (Y2H) [PMID 17145710, 17353931]; RBX1 (Y2H) [PMID 17145710]; CFTR (Y2H) [PMID 17145710]; PSMD4 (IP) [PMID 16990800]; CUL2 [PMID 17183367]; EPB41 (Y2H) [PMID 17145710]; SOCS1 (Y2H) [PMID 16643902]; GORASP2 (IP) [PMID 16713569]